Decentralized Reinforcement Learning for Asymmetric Gene Network Interventions
Decentralized Reinforcement Learning for Asymmetric Gene Network Interventions. Seyed Hamid Hosseini, et al. IEEE Trans Comput Biol Bioinform. 2025;22(6). PMC12782805, F8

The pathway diagram for the melanoma regulatory network

Text mining of the figure suggests these Homo sapiens genes: HADHB, S100P, MMP3, STC2, WNT5A
